MNXR205328: reaction in the MetaNetX namespace

Reaction: 4-Pregnene-11Beta,17Alpha-Diol-3,20-Dione + H(+) + O2 + NADPH = NADP(+) + cortisol + H2O
Mass and charge balanced.
Compounds:
- 4-Pregnene-11Beta,17Alpha-Diol-3,20-Dione (MNXM1560518; vmhM:M00603), C21H30O4, charge 0, SMILES CC(=O)C1(O)CC[C@H]2[C@@H]3CCC4=CC(=O)CCC4(C)C3[C@H](O)CC21C
- H(+) (MNXM1; mnx:PROTON), H, charge 1, SMILES [H+]
- O2 (MNXM735438; chebi:15379), O2, charge 0, SMILES O=O
- NADPH (MNXM738702; chebi:57783), C21H26N7O17P3, charge -4, SMILES NC(=O)C1=CN([C@@H]2O[C@H](COP(=O)([O-])OP(=O)([O-])OC[C@H]3O[C@@H](N4C=NC5=C4N=CN=C5N)[C@H](OP(=O)([O-])[O-])[C@@H]3O)[C@@H](O)[C@H]2O)C=CC1
- NADP(+) (MNXM5; chebi:58349), C21H25N7O17P3, charge -3, SMILES NC(=O)C1=CC=C[N+]([C@@H]2O[C@H](COP(=O)([O-])OP(=O)([O-])OC[C@H]3O[C@@H](N4C=NC5=C4N=CN=C5N)[C@H](OP(=O)([O-])[O-])[C@@H]3O)[C@@H](O)[C@H]2O)=C1
- cortisol (MNXM730404; chebi:17650), C21H30O5, charge 0, SMILES C[C@]12CCC(=O)C=C1CC[C@@H]1[C@@H]2[C@@H](O)C[C@@]2(C)[C@H]1CC[C@]2(O)C(=O)CO
- H2O (WATER; mnx:WATER), H2O, charge 0, SMILES [H]O[H]

The same reaction in each source database:
- VMH HMR_1990: Water + Nicotinamide adenine dinucleotide phosphate + cortisol => O2 + h + Nicotinamide adenine dinucleotide phosphate - reduced + 4-Pregnene-11Beta,17Alpha-Diol-3,20-Dione
